Caption: Schematic diagram of metabolic engineering for the production of mcl-PHA from a mixture of xylose and glucose by the microbial consortium based on the concept of “nutrient supply-detoxification” (Acronyms: X5P, Xylulose 5-phosphate; G3P, Glyceraldehyde-3-phosphate; Acetyl-P, Acetyl Phosphate; G6P, Glucose-6-Phosphate. The red crosses in the biosynthetic pathway indicate the deletion of corresponding genes. The bold green arrows indicate the overexpression of corresponding genes. The related genetic engineering represented by ①, ②, ③, and ④ was completed by (), and the corresponding genetic engineering represented by ⑤ was completed by (). The related genetic engineering represented by ⑥, ⑦, ⑧, ⑨, and ⑩ was conducted in this work).
Paper: Optimization of a Two-Species Microbial Consortium for Improved Mcl-PHA Production From Glucose–Xylose Mixtures. Yinzhuang Zhu, et al. Front Bioeng Biotechnol. 2021;9:794331. PMC8784772, F1
Pathway figure: Optimization of a Two-Species Microbial Consortium for Improved Mcl-PHA Production From Glucose–Xylose Mixtures
